Mechanism of stress-induced tumor progression and dissemination
Neuroimmune Interactions: From the Brain to the Immune System and Vice Versa. Robert Dantzer. Physiol Rev. 2018 Jan 1;98(1):477-504. PMC5866360, F5

Mechanism of stress-induced tumor progression and dissemination. Stress facilitates the development of immunotolerance by activation of the hypothalamic pituitary adrenal axis which results in decreased cytotoxicity of natural killer cells (NK cells) and reduced cellular immune responses to the tumor antigens. At the same time, activation of the sympathetic nervous system induces profound alterations in tumor cells and in the tumor microenvironment both directly by sympathetic nerve endings innervating the organ in which the tumor develops and indirectly via the liver and adipose tissue. Red arrows represent communication via the general circulation, dashed blue arrows represent communications via nerves, and blue arrows represent communication within the tumor microenvironment. NK, natural killer; EMT, epithelial-to-mesenchymal translation of cancer cells; DNA, deoxyribonucleic acid; MMP, matrix metalloproteinase; HIF-1α, hypoxia inducible factor-1α; PI3/AKT, phosphatidylinositol 3-kinase/protein kinase B signaling pathway; PKM2, M2 isoform of pyruvate kinase. [Adapted from Cole et al. ().]

Automatic matches of the figure's words to Homo sapiens gene names (unchecked): POMC, ITK, SLC22A3, MMP9, MMP2, HIF1A, AKT1, AKT2, AKT3, PKM, PKLR, PIK3CA, PIK3CB, PIK3CD, PIK3CG, PIK3R3, PIK3R4, PIK3R5, PIK3R6, PIK3R1, PIK3R2
